Pathway figure: Enhanced l-ornithine production from glucose and sucrose via manipulation of the fructose metabolic pathway in Corynebacterium glutamicum
Paper: Enhanced l-ornithine production from glucose and sucrose via manipulation of the fructose metabolic pathway in Corynebacterium glutamicum. Libin Nie, et al. Bioresour Bioprocess. 2022 Dec;9(1):11. PMC10992749, F1
Possible Homo sapiens genes, matched automatically to the figure's text: PTS, BGN, GPI, PGPEP1, PFKM, DECR1, WDTC1, ATP8A2

Caption: The metabolic pathways and schematic diagram of genetic engineering modulations in C. glutamicum for ʟ-ornithine production from glucose and sucrose. The red × indicates those genes were inactivated. pfkB1 encodes fructose-1-phosphate kinase-1; pfkB2 encodes fructose-1-phosphate kinase-2; ptsF encodes fructose transporter; sacC encodes sucrose-6-phosphate hydrolase
